Receptor: Cspg4
Organism: Mus musculus
Protein name: Chondroitin sulfate proteoglycan 4

Ligands in cell-cell communication lists:
C1qa (Complement C1q subcomponent subunit A): listed by Baccin 2020, Cain 2020, OmniPath ligrecextra, Skelly 2018; secreted ligand; curators' verdict: not expressed; PMID 9013976
Fgf1 (Fibroblast growth factor 1): listed by ConnectomeDB2025, LIANA mouse consensus; inferred from the human pair; PMID 29812912
Fgf2 (Fibroblast growth factor 2): listed by ConnectomeDB2025; inferred from the human pair; PMID 23124902
Hspg2 (Basement membrane-specific heparan sulfate proteoglycan core protein): listed by ConnectomeDB2025; inferred from the human pair; PMID 29462330